Dinitrochlorobenzene
Rattus norvegicus, Comparative Toxicogenomics Database, MeSH D004137

Dinitrochlorobenzene results in increased expression of mRNA:
- Ccl7, Gzmb, Runx3, Trex1, Ubd (PMID 21893156)
- Ifng, Il12a, Il12b, Il17a, Il23a (PMID 25449201)
- Ccr7 (PMID 19159591)

Dinitrochlorobenzene results in increased expression of protein:
- Gsta1, Gsta3, Gstm2, Gstm3, Gstp1 (PMID 9794801)
- Ifng (PMID 25449201)
- Nos2 (PMID 17373747)

Dinitrochlorobenzene results in decreased activity of protein:
- Gstp1 (PMID 9794801)
- Mpo (PMID 17373747)

Dinitrochlorobenzene affects the activity of protein:
- Gstm2 (PMID 9794801)

Interactions in context:
- Dinitrochlorobenzene inhibits the reaction [BDNF protein results in decreased susceptibility to 3-nitropropionic acid] (PMID 19428112)
- GSTA4 protein affects the metabolism of Dinitrochlorobenzene (PMID 2619714)
- GSTM1 protein affects the metabolism of [Dinitrochlorobenzene co-treated with Glutathione analog] (PMID 2904809)
- Dinitrochlorobenzene promotes the reaction [GSTM2 protein affects the metabolism of Glutathione] (PMID 9794801)
- GSTM3 protein affects the metabolism of Dinitrochlorobenzene (PMID 3169012)
- GSTM5 protein affects the metabolism of Dinitrochlorobenzene (PMID 9545290)
- GSTP1 protein affects the metabolism of Dinitrochlorobenzene (PMID 2619714)
- GSTT2 protein results in increased metabolism of Dinitrochlorobenzene (PMID 12054768)
- Curcumin inhibits the reaction [Dinitrochlorobenzene results in decreased activity of MPO protein] (PMID 17373747)
- Sulfasalazine inhibits the reaction [Dinitrochlorobenzene results in decreased activity of MPO protein] (PMID 17373747)
- Curcumin inhibits the reaction [Dinitrochlorobenzene results in decreased expression of NOS2 protein] (PMID 17373747)
- Dinitrochlorobenzene inhibits the reaction [8-Bromo Cyclic Adenosine Monophosphate inhibits the reaction [Glucose results in increased secretion of SPP1 protein]] (PMID 20453393)
- Dinitrochlorobenzene inhibits the reaction [8-bromocyclic GMP inhibits the reaction [Glucose results in increased secretion of SPP1 protein]] (PMID 20453393)
- Dinitrochlorobenzene inhibits the reaction [Dipyridamole inhibits the reaction [Glucose results in increased secretion of SPP1 protein]] (PMID 20453393)
- [Dinitrochlorobenzene binds to TXNRD1 protein] inhibits the reaction [TXNRD1 protein results in increased reduction of Dithionitrobenzoic Acid] (PMID 20457604)
- Dinitrochlorobenzene promotes the reaction [[TXNRD1 protein co-treated with NADP] results in increased abundance of Superoxides] (PMID 20457604)

Effects on cell and tissue processes:
- Dinitrochlorobenzene results in increased cell population proliferation, in Lymph Nodes (PMID 25449201)
- Dinitrochlorobenzene results in decreased hydrogen peroxide catabolic process, in Brain, Mitochondria (PMID 20558743)
